Nanoplastics induce excessive accumulation of reactive oxygen species (ROS) and impair ATP synthesis by activating NADPH oxidase and damaging the mitochondrial electron transport chain
Neurotoxic Effects of Nanoplastics: Current Evidence and Mechanistic Insights. Fuxin Wan, et al. Toxics. 2026 May;14(5). PMC13211223, F2

Nanoplastics induce excessive accumulation of reactive oxygen species (ROS) and impair ATP synthesis by activating NADPH oxidase and damaging the mitochondrial electron transport chain. Although this process can activate the Nrf2-Keap1 antioxidant defense pathway and induce the expression of downstream protective genes, under conditions of long-term exposure, the redox homeostasis remains unrecoverable, ultimately leading to persistent mitochondrial dysfunction and neuronal damage. Image created with BioRender.com. Wan, F. (https://BioRender.com/f67k63g) is licensed under CC BY 4.0

Possible Homo sapiens genes, matched automatically to the figure's text: DECR1, ATP8A2, NPS, KEAP1, GABPA, NFE2L2, HMOX1, HSPA1A, HSPA4
